# cytochrome P450 family 112 subfamily A
KEGG ortholog K21116
Symbol: CYP112A

Functional classification:
- KEGG Orthology (KO) > Brite Hierarchies > Protein families: metabolism > Cytochrome P450
- Cytochrome P450 > Cytochrome P450, bacteria type > CYP112 family

Cross-references:
- COG: COG2124

References:
- Tully RE et al. Identification and sequencing of a cytochrome P450 gene cluster from Bradyrhizobium japonicum. Biochim Biophys Acta 1398:243-55 (1998) PMID:9655913
- Freiberg C et al. Molecular basis of symbiosis between Rhizobium and legumes. Nature 387:394-401 (1997) PMID:9163424
